Drug: Momelotinib dihydrochloride (USAN)
KEGG drug D10358

[Properties]
* Formula: C23H22N6O2. 2HCl
* Exact mass: 486.1338
* Mol weight: 487.3817

[Efficacy]
* Antineoplastic, Janus kinase (JAK) inhibitor

[Targets]
* JAK1
* JAK2

[Metabolism]
* Enzyme: CYP3A4, CYP2C8, CYP2C9, CYP2C19, CYP1A2

[Class]
* Anti-inflammatory
* DG01985  Disease modifying anti-rheumatic drug (DMARD)
* DG02020  JAK inhibitor
* Metabolizing enzyme substrate
* DG01892  CYP1A2 substrate
* DG02918  CYP2C8 substrate
* DG01642  CYP2C9 substrate
* DG01639  CYP2C19 substrate
* DG01633  CYP3A/CYP3A4 substrate
* DG02913  CYP3A4 substrate

[Classification]
* Anatomical Therapeutic Chemical (ATC) classification > L ANTINEOPLASTIC AND IMMUNOMODULATING AGENTS > L01 ANTINEOPLASTIC AGENTS > L01E PROTEIN KINASE INHIBITORS > L01EJ Janus-associated kinase (JAK) inhibitors > L01EJ04 Momelotinib
* Drug groups > Anti-inflammatory > DG01985  Disease modifying anti-rheumatic drug (DMARD) > DG02020  JAK inhibitor > DG01366  Momelotinib
* Drug groups > Metabolizing enzyme substrate > DG01892  CYP1A2 substrate > DG01366  Momelotinib
* Drug groups > Metabolizing enzyme substrate > DG02918  CYP2C8 substrate > DG01366  Momelotinib
* Drug groups > Metabolizing enzyme substrate > DG01642  CYP2C9 substrate > DG01366  Momelotinib
* Drug groups > Metabolizing enzyme substrate > DG01639  CYP2C19 substrate > DG01366  Momelotinib
* Drug groups > Metabolizing enzyme substrate > DG01633  CYP3A/CYP3A4 substrate > DG02913  CYP3A4 substrate > DG01366  Momelotinib
* Target-based classification of drugs > Protein kinases > Non-receptor tyrosine kinases > JAK family > JAK1
* Target-based classification of drugs > Protein kinases > Non-receptor tyrosine kinases > JAK family > JAK2
* Drug metabolizing enzymes and transporters [br08309.html] > Drug metabolizing enzymes

[Comment]
* Treatment of myeloproliferative neoplasms
* ATC code: L01EJ04
* Chemical structure group: DG01366
* Product (DG01366): D10889<US>

[Cross-references]
* CAS: 1380317-28-1
* PubChem: 172232451
